Left side:
- urate [7,9-dihydro-1H-purine-2,6,8(3H)-trione] (outside): CHEBI:17775; formula C5H4N4O3, charge 0; SMILES O=c1[nH]c(=O)c2[nH]c(=O)[nH]c2[nH]1
- 2 x Na(+) [sodium(1+)] (outside): CHEBI:29101; formula Na, charge 1; SMILES [Na+]
Right side:
- urate [7,9-dihydro-1H-purine-2,6,8(3H)-trione] (inside): CHEBI:17775; formula C5H4N4O3, charge 0; SMILES O=c1[nH]c(=O)c2[nH]c(=O)[nH]c2[nH]1
- 2 x Na(+) [sodium(1+)] (inside): CHEBI:29101; formula Na, charge 1; SMILES [Na+]
Reaction SMILES (left to right): O=C1NC(=O)C2=C(N1)NC(=O)N2.[Na+].[Na+]>>O=C1NC(=O)C2=C(N1)NC(=O)N2.[Na+].[Na+]
Status: approved, transport across a membrane, chemically balanced.

Enzymes curated in Swiss-Prot (3 proteins, 3 organisms):
- Homo sapiens (Human): SLC23A1, Solute carrier family 23 member 1 (Q9UHI7; physiological direction left-to-right; experimental; PMID:36749388)
- Mus musculus (Mouse): Slc23a1, Solute carrier family 23 member 1 (Q9Z2J0; physiological direction left-to-right; experimental; PMID:36749388)
- Rattus norvegicus (Rat): Slc23a1, Solute carrier family 23 member 1 (Q9WTW7; physiological direction left-to-right; by similarity)

Literature: PMID:36749388

These participants make up RHEA:76339: urate(out) + 2 Na(+)(out) = urate(in) + 2 Na(+)(in)
